OPRD1 (Homo sapiens): relations recorded in PhosphoSitePlus

OPRD1 has its phosphorylation controlled by GRK2 [PMID 10893226, 16135360, 17322005, 18395423, 18463167, 19344370 and 2 more]; GRK3 [PMID 10893226, 16135360, 17322005, 18395423, 18463167, 19344370 and 2 more].